MNXR163802: 24-methylidenecycloartanol,ferrocytochrome-b5:oxygen oxidoreductase

Reaction: 24-methylenecycloartanol + 2 Ferrocytochrome b5 + O2 = 4alpha-hydroxymethyl,4beta,14alpha-dimethyl-9beta,19-cyclo-5alpha-ergost-24(24(1))-en-3beta-ol + 2 Ferricytochrome b5 + H2O
Not balanced or not checked.
Compounds:
- 24-methylenecycloartanol (MNXM1108276; chebi:1307), C31H52O, charge 0, SMILES C=C(CC[C@@H](C)[C@H]1CC[C@@]2(C)[C@@H]3CC[C@H]4C(C)(C)[C@@H](O)CC[C@@]45C[C@@]35CC[C@]12C)C(C)C
- Ferrocytochrome b5 (MNXM726616; keggC:C00999)
- O2 (MNXM735438; chebi:15379), O2, charge 0, SMILES O=O
- 4alpha-hydroxymethyl,4beta,14alpha-dimethyl-9beta,19-cyclo-5alpha-ergost-24(24(1))-en-3beta-ol (MNXM726088; chebi:142917), C31H52O2, charge 0, SMILES C=C(CC[C@@H](C)[C@H]1CC[C@@]2(C)[C@@H]3CC[C@H]4[C@](C)(CO)[C@@H](O)CC[C@@]45C[C@@]35CC[C@]12C)C(C)C
- Ferricytochrome b5 (MNXM726598; keggC:C00996)
- H2O (WATER; mnx:WATER), H2O, charge 0, SMILES [H]O[H]
EC numbers: 1.14.18.10 (plant 4,4-dimethylsterol C-4alpha-methyl-monooxygenase)

The same reaction in each source database:
- KEGG R12368 (24-methylidenecycloartanol,ferrocytochrome-b5:oxygen oxidoreductase): 24-Methylidenecycloartanol + 2 Ferrocytochrome b5 + Oxygen + 2 H+ <=> 4alpha-(Hydroxymethyl)-4beta,14alpha-dimethyl-9beta,19-cyclo-5alpha-ergost-24(24(1))-en-3beta-ol + 2 Ferricytochrome b5 + H2O
